Lipoprotein biosynthesis (signal peptide cleavage) in Haemophilus influenzae (strain PittGG)

Class: Protein modification

Member: Lipoprotein signal peptidase, gene lspA (CGSHiGG_08630), UniProt A5UID8, EC 3.4.23.36
  Release of signal peptides from bacterial membrane prolipoproteins. Hydrolyzes -Xaa-Yaa-Zaa-|-(S,diacylglyceryl)Cys-, in which Xaa is hydrophobic (preferably Leu), and Yaa (Ala or Ser) and Zaa (Gly or Ala) have small, neutral side chains.
  Location: Cell inner membrane; Multi-pass membrane protein
  Function: This protein specifically catalyzes the removal of signal peptides from prolipoproteins.
  Evidence for the pathway: by sequence model
